Causal activity model. Organism: Mus musculus.

1. metallopeptidase activity, enabled by Adam10 [PMID 14993236, PMID 17079736]
   input: Egf [PMID 14993236, PMID 17079736]
   occurs in: plasma membrane [PMID 17079736]
   part of: epidermal growth factor receptor ligand maturation [PMID 14993236, PMID 17079736]
   is causally upstream of, positive effect (+) step 3 (Egf receptor ligand activity) [PMID 14993236, PMID 17079736]
2. metallopeptidase activity, enabled by Mep1a [PMID 22923609]
   input: Egf [PMID 22923609]
   occurs in: plasma membrane [PMID 22923609]
   part of: epidermal growth factor receptor ligand maturation [PMID 22923609]
   is causally upstream of, positive effect (+) step 3 (Egf receptor ligand activity) [PMID 22923609]
3. receptor ligand activity, enabled by Egf [PMID 6248866, PMID 7752576]
   occurs in: extracellular region [PMID 6248866, PMID 7752576]
   part of: epidermal growth factor receptor signaling pathway [PMID 6248866, PMID 7752576]
   directly positively regulates (+) step 4 (Egfr epidermal growth factor receptor activity) [PMID 6248866]
4. epidermal growth factor receptor activity, enabled by Egfr [PMID 6248866, PMID 7752576]
   occurs in: plasma membrane [PMID 28494873, PMID 6248866, PMID 7752576]
   part of: epidermal growth factor receptor signaling pathway [PMID 6248866, PMID 7752576]
   directly positively regulates (+) step 5 (transmembrane receptor protein tyrosine kinase adaptor activity)
5. transmembrane receptor protein tyrosine kinase adaptor activity
   part of: epidermal growth factor receptor signaling pathway

Gene products: Adam10, Egf, Egfr, Mep1a

Model: Epidermal growth factor receptor signaling pathway 1 (Mouse)
Sourced From: R-HSA-177929